Text mining of the figure suggests these Homo sapiens genes: NLRP3, IL18, NFKB1, IL13, AIF1, GTF2H1, SQSTM1, KHDRBS1, NUP62, DCTN4, ATG4B, MIR34A, DNAH5, PCBD1, DNAI1, DNAAF3

Caption: Schematic diagram of possible mechanism of AIF-1 in oxidative stress, inflammation, and autophagy of glomerular endothelial cell induced by glucose.
Paper: The Effect of Allograft Inflammatory Factor-1 on Inflammation, Oxidative Stress, and Autophagy via miR-34a/ATG4B Pathway in Diabetic Kidney Disease. Hao Jianbing, et al. Oxid Med Cell Longev. 2022;2022:1668000. PMC9637042, F1
Pathway figure: Effect of Allograft Inflammatory Factor-1 on Inflammation, Oxidative Stress, and Autophagy via miR-34a/ATG4B Pathway in Diabetic Kidney Disease
